Ortholog: protomycinolide IV synthase 3
KEGG ortholog K24560
Symbol: mycAIII

Reactions catalysed:
- 3 Malonyl-CoA + 5 Methylmalonyl-CoA + 7 NADPH + 7 H+ <=> Protomycinolide IV + 8 CoA + 8 CO2 + 4 H2O + 7 NADP+ (R12660)

Pathways:
- Biosynthesis of 12-, 14- and 16-membered macrolides (map00522)
- Metabolic pathways (map01100)

Modules:
- Mycinamicin biosynthesis, malonyl-CoA + methylmalonyl-CoA => protomycinolide IV => mycinamicin II (M00934)

Functional classification:
- KEGG Orthology (KO) > Brite Hierarchies > Protein families: metabolism > Polyketide biosynthesis proteins
- Polyketide biosynthesis proteins > Polyketide synthase (PKS) > Modular type I PKS > cis-AT PKS > Protomycinolide IV synthase

Cross-references:
- RN: R12660

References:
- Anzai Y et al. The targeted inactivation of polyketide synthase mycAV in the mycinamicin producer, Micromonospora griseorubida, and a complementation study. FEMS Microbiol Lett 238:315-20 (2004) doi:10.1016/j.femsle.2004.07.050
